A KEGG ortholog group

The ortholog described above: DNA repair protein KRE29
KEGG ortholog K28410
Symbol: KRE29
